thiazole biosynthesis II (Bacillus)

Organism: Bacillus subtilis 168
Source: BsubCyc 2.6

Identifier: PWY-6891
Synonyms: 2-(2-carboxy-4-methylthiazol-5-yl)ethyl phosphate biosynthesis
Pathway class: Thiamine Biosynthesis
Part of: superpathway of thiamin diphosphate biosynthesis II
Linked pathways: 2-(2-carboxy-4-methylthiazol-5-yl)ethyl phosphate -> thiamin diphosphate biosynthesis II (Bacillus); thiamin -> salvage; 5-amino-1-(5-phospho-β-D-ribosyl)imidazole -> 5-Aminoimidazole Ribonucleotide Biosynthesis
Evidence: computational, experimental

Summary:
General Background

Thiamin, also known as vitamin B1, is known to play a fundamental role in energy metabolism. Its discovery followed from the original early research on the anti-beriberi factor found in rice bran. Beriberi, a neurological disease, was particularly prevalent in Asia, where the refining of rice resulted in the removal of the thiamin-containing husk. The anti-beriberi substance was crystallized from rice polishings by Jansen and Donath in 1926. The structure and synthesis of thiamin were reported by Williams. The compound was named thiamine when it was believed to be an amine. When it became clear that it is not an amine, the 'e' was dropped, and the name was changed to thiamin [PMID 16550223].

Thiamin biosynthesis in bacteria is composed of the separate formation of the pyrimidine and thiazole moieties, which are subsequently coupled to form thiamin phosphate (see thiamin diphosphate biosynthesis II (Bacillus)).

About This Pathway

This pathway describes only the synthesis of the thiazole moiety of thiamin. Different variations of this pathway exist, this particular pathway describes the pathway that occurs in Bacillus subtilis.

The biosynthesis of the thiazole moiety is complex. In Bacillus subtilis it involves six proteins, the products of the iscS, thiF, thiS, thiO, thiG and tenI genes. 

The process begins when the ThiF protein activates a [ThiS sulfur-carrier protein] by adenylation of its carboxy terminus, generating a carboxy-adenylated-[ThiS sulfur-carrier protein]. IscS, a protein that is also involved in the biosynthesis of iron-sulfur clusters, catalyzes the transfer of a sulfur atom from cysteine to the adenylated ThiS, generating a thiocarboxy-[ThiS-Protein].

In a parallel reaction, glycine oxidase (ThiO) forms 2-iminoacetate from glycine.

The main reaction of this pathway is a very complex reaction catalyzed by thiazole synthase (ThiG), that requires three inputs: a thiocarboxy-[ThiS-Protein], 1-deoxy-D-xylulose 5-phosphate (DXP) and 2-iminoacetate. For many years the product of this reaction was assumed to be 4-methyl-5-(β-hydroxyethyl)thiazole (thiazole). However, recent work performed with the thiazole synthase from Bacillus subtilis has shown that the actual product is the thiazole tautomer 2-[(2R,5Z)-(2-carboxy-4-methylthiazol-5(2H)-ylidene]ethyl phosphate [PMID 19216519]. A dedicated thiazole tautomerase converts this product into a different tautomer, 2-(2-carboxy-4-methylthiazol-5-yl)ethyl phosphate, which is the actual substrate for the thiamine-phosphate diphosphorylase enzyme [PMID 21534620].

There are a few differences between the pathways in Bacillus subtilis and Escherichia coli. 2-iminoacetate is formed from glycine rather than from L-tyrosine [PMID 12627963]. The ThiI protein of Bacillus does not seem to be essential or even participate in this pathway [PMID 14567704], and thiazole tautomerase does not exist in E. coli [PMID 21534620].

Reactions in order:
1. an [L-cysteine desulfurase] + L-cysteine => an S-sulfanyl-[L-cysteine desulfurase] + L-alanine (EC 2.8.1.7; RXN0-308)
   enzyme: cysteine desulfurase involved in tRNA thiolation, encoded by yrvO (BSU27510)
   enzyme: putative desulfurase involved in iron-sulfur clusters for NAD biosynthesis, encoded by nifS (BSU27880)
   enzyme: cysteine desulfurase, encoded by sufS (BSU32690)
   enzyme: putative cysteine desulfurase, encoded by ycbU (BSU02660)
   enzyme: cysteine desulfurase, encoded by iscS (BSU29590); evidence: experimental, PMID 14567704
2. a [ThiS sulfur-carrier protein] + ATP => a carboxy-adenylated-[ThiS sulfur-carrier protein] + diphosphate (EC 2.7.7.73; RXN-9789)
   enzyme: [sulfur-carrier protein ThiS] adenylyltransferase, encoded by thiF (BSU11700); evidence: experimental, PMID 14567704
3. an S-sulfanyl-[L-cysteine desulfurase] + a carboxy-adenylated-[ThiS sulfur-carrier protein] => a thiocarboxy-[ThiS-Protein] + an [L-cysteine desulfurase] + AMP (RXN-12621)
   enzyme: cysteine desulfurase, encoded by iscS (BSU29590); evidence: experimental, PMID 14567704
   follows step 1
4. H+ + pyruvate + D-glyceraldehyde 3-phosphate => 1-deoxy-D-xylulose 5-phosphate + CO2 (EC 2.2.1.7; DXS-RXN)
   enzyme: 1-deoxyxylulose-5-phosphate synthase, encoded by dxs (BSU24270); evidence: experimental, PMID 21296950
5. glycine + oxygen => 2-iminoacetate + hydrogen peroxide + H+ (RXN-12614)
   enzyme: glycine oxidase, encoded by thiO (BSU11670); cofactors: FAD; evidence: experimental, PMID 12627963
6. 1-deoxy-D-xylulose 5-phosphate + 2-iminoacetate + a thiocarboxy-[ThiS-Protein] => 2-[(2R,5Z)-(2-carboxy-4-methylthiazol-5(2H)-ylidene]ethyl phosphate + 2 H2O + a [ThiS sulfur-carrier protein] (EC 2.8.1.10; THIAZOLSYN2-RXN)
   enzyme: thiazole synthase, encoded by thiG (BSU11690); evidence: experimental, PMID 14567704
   follows step 4, 3
7. 2-[(2R,5Z)-(2-carboxy-4-methylthiazol-5(2H)-ylidene]ethyl phosphate => 2-(2-carboxy-4-methylthiazol-5-yl)ethyl phosphate (EC 5.3.99.10; RXN-12609)
   enzyme: thiazole tautomerase, encoded by tenI (BSU11660); evidence: experimental, PMID 21534620

Genes (10): iscSA, nifS, sufS, ycbU, iscSB, thiF, dxs, thiO, thiG, tenI
